MNXR167505: reaction in the MetaNetX namespace

Reaction: (9Z)-octadecenoate (MNXM1364393) + (9Z-octadecenoyl)-sn-glycero-3-phosphocholine (MNXM145537) = 1,2-di-(9Z-octadecenoyl)-sn-glycero-3-phosphocholine (MNXM1364449) + H2O (WATER)
Not balanced or not checked.
Compounds:
- (9Z)-octadecenoate (MNXM1364393; chebi:30823), C18H33O2, charge -1, SMILES CCCCCCCC/C=C\CCCCCCCC(=O)[O-]
- (9Z-octadecenoyl)-sn-glycero-3-phosphocholine (MNXM145537; chebi:76083), C8H18NO6P*2, charge 0, SMILES [*]OC[C@H](COP(=O)([O-])OCC[N+](C)(C)C)O[*]
- 1,2-di-(9Z-octadecenoyl)-sn-glycero-3-phosphocholine (MNXM1364449; chebi:74669), C44H84NO8P, charge 0, SMILES CCCCCCCC/C=C\CCCCCCCC(=O)OC[C@H](COP(=O)([O-])OCC[N+](C)(C)C)OC(=O)CCCCCCC/C=C\CCCCCCCC
- H2O (WATER; mnx:WATER), H2O, charge 0, SMILES [H]O[H]

The same reaction in each source database:
- Rhea 38699: 1,2-di-(9Z-octadecenoyl)-sn-glycero-3-phosphocholine + H2O = (9Z-octadecenoyl)-sn-glycero-3-phosphocholine + (9Z)-octadecenoate + H(+)
